Pathway figure: PPAR Signaling Pathway and the Terpenoid Backbone Biosynthesis Pathway
Paper: Transcriptomic Analysis of Hepatic Cells in Multicellular Organotypic Liver Models. Allison N. Tegge, et al. Sci Rep. 2018;8:11306. PMC6063915, F2
Automatic matches of the figure's words to Homo sapiens gene names (unchecked): PLK1, FDFT1, ACAT1, HMGCS1, SQLE, MVK, LSS, RXRA, CYP51A1, PMVK, ACOX1, TM7SF2, ACADM, MVD, IDI1, FDPS, EHHADH, MSMO1, NSDHL, HMGCS2, CPT2, GGPS1, HSD17B7, CYP7A1, EBP, UBB, DHCR24, LPL, HMGCR

Caption: Results from enrichment and network analysis comparing expression profiles of LSECs in 3DHLK models to 3DHL models. (a) Network computed by the MCMC-BPN algorithm. Each node is an enriched gene set reported by GSEA. Each link connects two gene sets. Red nodes are up-regulated and blue nodes are down-regulated in LSEC from the 3DHLK model. (b) Protein-protein and regulatory interactions up-stream of Ppara in the PPAR Signaling Pathway. Proteins highlighted in pink were up-regulated in LSECs in the 3DHLK model. (c) Protein interactions underlying the link between the PPAR Signaling Pathway (purple nodes) and the Terpenoid Backbone Biosynthesis Pathway (green nodes) in the BPN displayed in (a). Nodes with a saturated color are in the leading edge. Note that Hmgcs2 is annotated to both pathways. (d) Reactions involved in cholesterol biosynthesis. Pink proteins belong to the leading edge of either the Terpenoid Backbone Biosynthesis or the Steroid Biosynthesis pathway.
